benoxaprofen
Cavia, Comparative Toxicogenomics Database, MeSH C011677

Effects on cell and tissue processes:
- benoxaprofen affects leukocyte chemotaxis, in Leukocytes, Mononuclear (PMID 6145764)
